Inhibition VEGF/VEGFR pathway leads to increased，Vascular endothelial dysfunction
Key event relationship 3025, AOP-Wiki
Upstream event: Inhibition VEGF/VEGFR pathway
Downstream event: increased，Vascular endothelial dysfunction

Part of:
- The AOP framework on ROS-mediated oxidative stress induced vascular disrupting effects (AOP 511)